Caption: Putative chilling response pathway predicted in Capsicum annuum based on RNA-sequencing data. Chilling insensitive (Ins) ‘UZB-GJG-1999-51’ and chilling sensitive (Sen) ‘C00562’ peppers were treated with a chilling temperature of 2 °C for 0 h and 24 h after harvest, respectively.
Paper: Jasmonic acid and ERF family genes are involved in chilling sensitivity and seed browning of pepper fruit after harvest. Jeong Gu Lee, et al. Sci Rep. 2020;10:17949. PMC7577993, F6
Pathway figure: Putative chilling response pathway predicted in Capsicum annuum based on RNA-sequencing data
